Relations of Homo sapiens TAFA2 in Comparative Toxicogenomics Database, through Pathway Commons
Pathway Commons computed the links between genes from records about chemicals. Many just mean that two genes share a chemical or a treatment in the cited papers.

TAFA2 has its expression controlled by INS [PMID 28628672]; NOG [PMID 27188386].
TAFA2 has its state changed by CXCL8 [PMID 25435355, 28238931]; HSPA1A [PMID 25435355, 31730894].
TAFA2 is affected by 3-isobutyl-1-methyl-7H-xanthine [PMID 28628672]; 4,4'-sulfonyldiphenol [PMID 31601247]; BKM120 [PMID 36139627]; CGP 52608 [PMID 28238834]; N(alpha)-methyl-L-tryptophan [PMID 31054353]; N-Nitrosopyrrolidine [PMID 32234424]; O-methyleugenol [PMID 32234424]; aflatoxin B1 [PMID 19770486, 22100608]; arsenite(3-) [PMID 23974009]; belinostat [PMID 26272509, 27188386]; benzo[a]pyrene [PMID 25435355, 27901495]; bis(2-ethylhexyl) phthalate [PMID 31163220]; bisphenol A [PMID 22576693, 25181051, 28628672, 32156529]; bisphenol F [PMID 28628672]; clothianidin [PMID 31626844]; dexamethasone [PMID 28628672]; dorsomorphin [PMID 27188386]; entinostat [PMID 26272509, 27188386]; indometacin [PMID 28628672]; mercury dibromide [PMID 26272509, 27188386]; methotrexate [PMID 24449571]; nickel atom [PMID 25583101]; progesterone [PMID 20864642]; silicon dioxide [PMID 25895662]; sodium arsenite [PMID 22714537, 37682722].
TAFA2 is affected by sotorasib [PMID 36139627]; sunitinib [PMID 31533062]; testosterone [PMID 33359661]; trametinib [PMID 36139627]; valproic acid [PMID 23179753, 25979313, 26272509, 27188386, 28001369].
TAFA2 is in a complex with RORA.